Pathway figure: Summary of key estrogen-dependent mechanisms in endometriosis
Paper: Endometriosis. Serdar E Bulun, et al. Endocr Rev. 2019 Aug;40(4):1048-1079. PMC6693056, F16
Automatic matches of the figure's words to Homo sapiens gene names (unchecked): IL1B, SF1, GATA6, HSD17B2

Caption: Summary of key estrogen-dependent mechanisms in endometriosis. Pathologically decreased methylation of the SF1, GATA6, and ERβ genes causes extremely high levels of their proteins in endometriotic stromal cells. SF1 together with GATA6 coordinately mediate the PGE2-induced expression of many genes in the estrogen synthetic cascade to produce estradiol from cholesterol. In addition to decreased methylation of its gene promoter, ERβ expression is high also due to a stimulatory effect from GATA6. Estradiol and ERβ induce COX2 expression and PGE2 production in endometrial cells. Moreover, PGE2per se and IL-1β also induce COX2 expression and PGE2 production in endometrial cells. ERβ and GATA6 suppress ERα and PR, leading deficiencies of RA production and the HSD17B2 enzyme. The end result is extremely high local concentrations of estradiol and PGE2 in endometriotic tissue; both of these molecules are key inducers of inflammation and pain in endometriosis. This pathway is clinically relevant because its disruption by an aromatase inhibitor or a COX inhibitor (e.g., a nonsteroidal anti-inflammatory drug) reduces the extent of disease or pelvic pain.
